Akebia stem (JP18)
KEGG drug D06794

Properties:
  Source: Akebia quinata, Akebia trifoliata
  Component: Hederagenin, Akeboside Stf, Akeboside Std, Akeboside Ste, Oleanolic acid, Potassium salt, Akeboside Sth, Akeboside Stj, Akeboside Stk, Ash

Efficacy:
  Anti-inflammatory, Diuretic, Emmenagogue

Classification:
  Therapeutic category of drugs in Japan > 5  Crude drugs and Chinese medicine formulations > 51  Crude drugs > 510  Crude drugs > 5100  Crude drugs
  Classification of Japanese OTC drugs > Agents for circulatory system and blood > 25 Other drugs for circulatory system and blood
  Risk category of Japanese OTC drugs > Second-class OTC drugs > Crude drugs > Akebia stem
  Risk category of Japanese OTC drugs > Third-class OTC drugs > Crude drugs > Akebia stem
  Traditional Chinese Medicine in Japan > Crude drugs > Drugs for dampness > Diuretic drugs
  Crude drugs > Dicot plants: others > Lardizabalaceae (lardizabala family)
  Drugs listed in the Japanese Pharmacopoeia > Crude drugs

Comment:
  Lardizabalaceae (lardizabala family) Akebia stem
  Major component: Akeboside
  Therapeutic category: 5100
  Product: D06794<JP>

Cross-references:
  PubChem: 47208445
